Curated chemical-gene interactions, Comparative Toxicogenomics Database
Organism: Mus musculus

The compound results in decreased activity of protein:
- Gsr (PMID 19838642)

Compound: TH 302 (MeSH C552526)
